CCSER2 (Homo sapiens): relations recorded in Comparative Toxicogenomics Database
Gene-to-gene relations here were derived automatically, often by joining two papers through a shared chemical. They need not mean that one gene acts on the other.

CCSER2 has its state changed by ABCB1 [PMID 25728017, 28903495]; ALAD [PMID 16341691, 19515364, 20510440, 28903495, 30025905, 30081045]; ALDH2 [PMID 28212632, 28903495]; AQP7 [PMID 11972053, 32406909]; AQP9 [PMID 11972053, 19341753, 32406909]; AS3MT [PMID 28537708, 32406909]; BACH1 [PMID 28903495, 36096218]; CTSL [PMID 23968587, 32406909]; GCLM [PMID 25728017, 28903495]; GSTO1 [PMID 16930657, 32406909]; GSTT1 [PMID 25728017, 28903495]; HECTD4 [PMID 28212632, 28903495]; MT2A [PMID 22005883, 28903495]; MYL2 [PMID 28212632, 28903495]; PNP [PMID 12928150, 19248796, 32406909]; SLC11A2 [PMID 25483413, 28903495]; SLC4A7 [PMID 17687451, 28903495]; SLCO1B1 [PMID 16479312, 32406909]; STIM1 [PMID 24953315, 28903495]; TRPC1 [PMID 24953315, 28903495]; VDR [PMID 19515364, 20692022, 23433214, 28903495].
CCSER2 is affected by (-)-epigallocatechin 3-gallate [PMID 22079256]; N(alpha)-methyl-L-tryptophan [PMID 31054353]; Selenium [PMID 19244175]; Zinc deficiency [PMID 18593933]; aristolochic acid A [PMID 33212167]; arsenite(3-) [PMID 32406909]; benzo[a]pyrene [PMID 27901495]; butanal [PMID 26079696]; cadmium atom [PMID 35301059]; caffeine [PMID 35688186]; cobalt dichloride [PMID 19376846]; cyclosporin A [PMID 20106945, 25562108]; doxorubicin [PMID 29803840]; hydrogen peroxide [PMID 18951874]; lead(0) [PMID 28903495]; leflunomide [PMID 28988120]; methyl methanesulfonate [PMID 23649840]; paracetamol [PMID 21420995, 29067470, 33387578]; potassium chromate [PMID 22079256]; sunitinib [PMID 31533062]; temozolomide [PMID 31758290]; theophylline [PMID 18951874]; torcetrapib [PMID 23228038]; urethane [PMID 28818685]; valproic acid [PMID 28001369, 29154799].
CCSER2 is in a complex with G3BP1.